Cell division protein kinase 5 (gene CDK5, UniProt Q00535, HMDBP01398, locus 7q36); also called Cyclin-dependent kinase 5, Serine/threonine-protein kinase PSSALRE, TPKII catalytic subunit, Tau protein kinase II catalytic subunit

Organism: Homo sapiens
Type: enzyme
EC: 2.7.11.1
Location: Cytoplasm; Cell projection; Cell projection; lamellipodium; growth cone
General function: Involved in protein kinase activity
Specific function: Probably involved in the control of the cell cycle. Interacts with D1 and D3-type G1 cyclins. Can phosphorylate histone H1, tau, MAP2 and NF-H and NF-M. Also interacts with p35 which activates the kinase
Domains: Pkinase (PF00069)

Associated metabolites:
Adenosine triphosphate; ADP; Olomoucine (PMID 11752352)

Gene Ontology:
Function: protein serine/threonine kinase activity; protein kinase activity; transferase activity; binding; catalytic activity; transferase activity, transferring phosphorus-containing groups; kinase activity; nucleoside binding; purine nucleoside binding; adenyl nucleotide binding; adenyl ribonucleotide binding; atp binding
Process: protein amino acid phosphorylation; metabolic process; cellular metabolic process; phosphorylation; phosphorus metabolic process; phosphate metabolic process

References:
PMID 15489334, PMID 19608861, PMID 19690332, PMID 18691976, PMID 19369195, PMID 19413330, PMID 18083107, PMID 19534553, PMID 17344846, PMID 1639063, PMID 14521924